Automatic matches of the figure's words to Homo sapiens gene names (unchecked): WNT7B, WNT5A, WNT3, WNT8A, WNT3A, WNT4, WNT16, WNT2, WNT6, NCOA1, WNT2B, WNT11, WNT7A, WNT5B, WNT8B, WNT10B, WNT1, WNT9A, WNT10A, WNT9B

Caption: Polarization of the EMS cell and the T cell in C. elegans requires Wnt signals(A) Wnt and MES-1-dependent pathways play roles in polarization of cell fates (orange and white in EMS cell at left) and cytoskeletal polarity (astral microtubules in EMS cell at right) in EMS at the four cell stage (; ; ; ; ). MES-1: MES-1-dependent signaling pathway (blue), WNT: Wnt pathway (green). MES-1 is required in both the signaling cell and the responding cell for EMS spindle orientation (), although it is not known whether MES-1 proteins in each cell interact homophilically as drawn.(B) A Wnt signal (LIN-44, green shading and arrowhead) plays a role in polarization of the T cell (orange and white circle).
Paper: Wnt Signals Can Function as Positional Cues in Establishing Cell Polarity. Bob Goldstein, et al. Dev Cell. ;10(3):391-396. PMC2221774, F1
Pathway figure: Polarization of the EMS cell and the T cell
